EC 2.4.1.144: beta-1,4-mannosyl-glycoprotein 4-beta-N-acetylglucosaminyltransferase (BRENDA) (part 2 of 4)
Reaction: UDP-N-acetyl-D-glucosamine + beta-D-mannosyl-R = UDP + 4-(N-acetyl-beta-D-glucosaminyl)-beta-D-mannosyl-R

Guo, H.B.; Jiang, A.L.; Ju, T.Z.; Chen, H.L. Opposing changes in N-acetylglucosaminyltransferase-V and -III during the cell cycle and all-trans retinoic acid treatment of hepatocarcinoma cell line (2000), Biochim. Biophys. Acta, 1495, 297-307.
Organisms: Homo sapiens
Substrates and products: UDP-N-acetyl-D-glucosamine + (N-acetyl-beta-D-glucosaminyl-1,2-alpha-D-mannosyl-1,3)-(N-acetyl-beta-D-glucosaminyl-1,2-alpha-D-mannosyl-1,6)-beta-D-mannosyl-1,4-N-acetyl-beta-D-glucosaminyl-R -> UDP + N-acetyl-beta-D-glucosaminyl-1,2-alpha-D-mannosyl-1,3-(N-acetyl-beta-D-glucosaminyl-1,2-alpha-D-mannosyl-1,6)-(N-acetyl-beta-D-glucosaminyl-1,4)-beta-D-mannosyl-1,4-N-acetyl-beta-D-glucosaminyl-R (product: incorporates a N-acetylglucosamine residue in beta-1,4-linkage to beta-linked mannosyl, i.e. bisecting N-acetylglucosamine)
Metals and ions: Mn2+
Activators (+): all-trans retinoic acid (activation); not affected by cAMP; Triton X-100
Specific activity: 0.0000025 µmol/min/mg (hepatoma cell line 7721); 0.000004 µmol/min/mg (about, hepatoma cell line 7721, all-trans retinoic acid treated)
Localisation: Golgi apparatus
Source tissue: hepatoma cell (7721 cells, activity during cell-cycle); hepatoma cell line (7721 cell)
pH optimum: 6.3 (assay at)
Temperature optimum: 37 °C (assay at)
Names used: beta-D-mannoside beta-1,4-N-acetylglucosaminyltransferase; GnT-III; N-acetyl-glucosaminyltransferase III

Song, E.Y.; Kang, S.K.; Lee, Y.C.; Park, Y.G.; Chung, T.H.; Kwon, D.H.; Byun, S.M.; Kim, C.H. Expression of bisecting N-acetylglucosaminyltransferase-III in human hepatocarcinoma tissues, fetal liver tissues, and hepatoma cell lines of Hep3B and HepG2 (2001), Cancer Invest., 19, 799-807.
Organisms: Homo sapiens
Substrates and products: UDP-N-acetyl-D-glucosamine + (N-acetyl-beta-D-glucosaminyl-1,2-alpha-D-mannosyl-1,3)-(N-acetyl-beta-D-glucosaminyl-1,2-alpha-D-mannosyl-1,6)-beta-D-mannosyl-1,4-N-acetyl-beta-D-glucosaminyl-R => UDP + N-acetyl-beta-D-glucosaminyl-1,2-alpha-D-mannosyl-1,3-(N-acetyl-beta-D-glucosaminyl-1,2-alpha-D-mannosyl-1,6)-(N-acetyl-beta-D-glucosaminyl-1,4)-beta-D-mannosyl-1,4-N-acetyl-beta-D-glucosaminyl-R (pyridylaminated biantennary sugar chain); UDP-N-acetyl-D-glucosamine + pyridylaminated acceptor substrate -> ?
Metals and ions: Mn2+ (HepG2 cells: maximal at 12 mM, Hep3B cells: maximal at 15 mM)
Activators (+): deoxymannojirimycin (increase in activity, HepG2 and Hep3B cells); not affected by swainsonine; Triton X-100; tunicamycin (increase in activity, HepG2 and Hep3B cells)
KM: 1.1 mM for pyridylaminated acceptor substrate (Hep3B cells); 3.4 mM for pyridylaminated acceptor substrate (HepG2 cells); 4.7 mM for UDP-N-acetyl-D-glucosamine (Hep3B cells); 6.8 mM for UDP-N-acetyl-D-glucosamine (HepG2 cells)
Specific activity: 0.00000013 µmol/min/mg (normal liver); 0.0000096 µmol/min/mg (fetal primary hepatocytes); 0.0000124 µmol/min/mg (hepatic carcinoma cells); 0.000018 µmol/min/mg (HepG2 cells); 0.000024 µmol/min/mg (Hep3B cells)
Localisation: cytosol (minor fraction); membrane
Source tissue: HEP-3B cell (hepatoma cell line); Hep-G2 cell (hepatoma cell line); hepatocyte (primary); hepatocyte (very low amount); hepatocyte (different expression level in fetal and adult hepatocytes); hepatoma cell; liver (very low amount)
pH optimum: 6 (HepG2 cells); 6.5 (Hep3B cells)
Temperature optimum: 40 °C (HepG2 cells); 43 °C (Hep3B cells)
Cloning: cloning of cDNA by RT-PCR
Names used: GlcNAc-transferase-III; uridine diphosphate (UDP)-N-acetylglucosamin/beta-D-mannoside beta-1,4-N-acetylglucosaminyltransferase III

Ikeda, Y.; Taniguchi, N. Enzymatic properties and biological functions of beta1,4-N-acetylglucosaminyltransferase III (2001), Trends Glycosci. Glycotechnol., 13, 167-176.
Organisms: Gallus gallus, Homo sapiens, Rattus norvegicus
Protein: single copy gene, no isoforms [Homo sapiens]; Mgat3 (Q02527) [Rattus norvegicus]
Reaction and mechanism: UDP-N-acetyl-alpha-D-glucosamine + beta-D-GlcNAc-(1->2)-alpha-D-Man-(1->3)-[beta-D-GlcNAc-(1->2)-alpha-D-Man-(1->6)]-beta-D-Man-(1->4)-beta-D-GlcNAc-(1->4)-beta-D-GlcNAc-N-Asn-[protein] = UDP + beta-D-GlcNAc-(1->2)-alpha-D-Man-(1->3)-[beta-D-GlcNAc-(1->2)-alpha-D-Man-(1->6)]-[beta-D-GlcNAc-(1->4)]-beta-D-Man-(1->4)-beta-D-GlcNAc-(1->4)-beta-D-GlcNAc-N-Asn-[protein] (sequential, random or partially random mechanism) [Rattus norvegicus]
Natural substrates and products: biosynthetic pathway of the core structures of Asn-linked sugar chains, overview [Homo sapiens, Rattus norvegicus]; UDP-N-acetyl-D-glucosamine + (N-acetyl-beta-D-glucosaminyl-1,2-alpha-D-mannosyl-1,3)-(N-acetyl-beta-D-glucosaminyl-1,2-alpha-D-mannosyl-1,6)-beta-D-mannosyl-1,4-N-acetyl-beta-D-glucosaminyl-R -> UDP + N-acetyl-beta-D-glucosaminyl-1,2-alpha-D-mannosyl-1,3-(N-acetyl-beta-D-glucosaminyl-1,2-alpha-D-mannosyl-1,6)-(N-acetyl-beta-D-glucosaminyl-1,4)-beta-D-mannosyl-1,4-N-acetyl-beta-D-glucosaminyl-R (key regulatory role in N-glycan biosynthesis, responsible for cancer-associated alterations) [Homo sapiens, Rattus norvegicus]; UDP-N-acetyl-D-glucosamine + (N-acetyl-beta-D-glucosaminyl-1,2-alpha-D-mannosyl-1,3)-(N-acetyl-beta-D-glucosaminyl-1,2-alpha-D-mannosyl-1,6)-beta-D-mannosyl-1,4-N-acetyl-beta-D-glucosaminyl-R -> UDP + N-acetyl-beta-D-glucosaminyl-1,2-alpha-D-mannosyl-1,3-(N-acetyl-beta-D-glucosaminyl-1,2-alpha-D-mannosyl-1,6)-(N-acetyl-beta-D-glucosaminyl-1,4)-beta-D-mannosyl-1,4-N-acetyl-beta-D-glucosaminyl-R (important role in carcinogenesis and cancer metastasis) [Homo sapiens, Rattus norvegicus]; UDP-N-acetyl-D-glucosamine + (N-acetyl-beta-D-glucosaminyl-1,2-alpha-D-mannosyl-1,3)-(N-acetyl-beta-D-glucosaminyl-1,2-alpha-D-mannosyl-1,6)-beta-D-mannosyl-1,4-N-acetyl-beta-D-glucosaminyl-R -> UDP + N-acetyl-beta-D-glucosaminyl-1,2-alpha-D-mannosyl-1,3-(N-acetyl-beta-D-glucosaminyl-1,2-alpha-D-mannosyl-1,6)-(N-acetyl-beta-D-glucosaminyl-1,4)-beta-D-mannosyl-1,4-N-acetyl-beta-D-glucosaminyl-R (key enzyme in the biosynthesis of N-glycans since it inhibits the other involved glycosyltransferases by adding the GlcNAc-residue in an beta-1,4- linkage) [Homo sapiens, Rattus norvegicus]; UDP-N-acetyl-D-glucosamine + (N-acetyl-beta-D-glucosaminyl-1,2-alpha-D-mannosyl-1,3)-(N-acetyl-beta-D-glucosaminyl-1,2-alpha-D-mannosyl-1,6)-beta-D-mannosyl-1,4-N-acetyl-beta-D-glucosaminyl-R -> UDP + N-acetyl-beta-D-glucosaminyl-1,2-alpha-D-mannosyl-1,3-(N-acetyl-beta-D-glucosaminyl-1,2-alpha-D-mannosyl-1,6)-(N-acetyl-beta-D-glucosaminyl-1,4)-beta-D-mannosyl-1,4-N-acetyl-beta-D-glucosaminyl-R (R represents the remainder of the N-oligosaccharide core (+/-fucose), essential for biosynthesis of complex N-linked oligosaccharides) [Gallus gallus, Homo sapiens, Rattus norvegicus]; UDP-N-acetyl-D-glucosamine + (N-acetyl-beta-D-glucosaminyl-1,2-alpha-D-mannosyl-1,3)-(N-acetyl-beta-D-glucosaminyl-1,2-alpha-D-mannosyl-1,6)-beta-D-mannosyl-1,4-N-acetyl-beta-D-glucosaminyl-R -> UDP + N-acetyl-beta-D-glucosaminyl-1,2-alpha-D-mannosyl-1,3-(N-acetyl-beta-D-glucosaminyl-1,2-alpha-D-mannosyl-1,6)-(N-acetyl-beta-D-glucosaminyl-1,4)-beta-D-mannosyl-1,4-N-acetyl-beta-D-glucosaminyl-R (numerous target proteins, multifacial glycosyltransferase) [Homo sapiens, Rattus norvegicus]; UDP-N-acetyl-D-glucosamine + E-cadherin -> UDP + E-cadherin with bisecting N-acetyl-D-glucosamine (recombinant enzyme expressed in murine lung melanoma cells) [Homo sapiens]
Substrates and products: UDP-galactose is no substrate [Rattus norvegicus]; specificity towards the sugar moiety of the donor substrate appears to be critically determined during the catalytic process but not during binding to the enzyme in ground state [Rattus norvegicus]; UDP-D-glucose + (N-acetyl-beta-D-glucosaminyl-1,2-alpha-D-mannosyl-1,3)-(N-acetyl-beta-D-glucosaminyl-1,2-alpha-D-mannosyl-1,6)-beta-D-mannosyl-1,4-N-acetyl-beta-D-glucosaminyl-R -> UDP + N-acetyl-beta-D-glucosaminyl-1,2-alpha-D-mannosyl-1,3-(N-acetyl-beta-D-glucosaminyl-1,2-alpha-D-mannosyl-1,6)-(beta-D-glucosyl-1,4)-beta-D-mannosyl-1,4-N-acetyl-beta-D-glucosaminyl-R (0.2% activity compared to donor substrate UDP-N-acetyl-D-glucosamine) [Rattus norvegicus]; UDP-N-acetyl-D-galactosamine + (N-acetyl-beta-D-glucosaminyl-1,2-alpha-D-mannosyl-1,3)-(N-acetyl-beta-D-glucosaminyl-1,2-alpha-D-mannosyl-1,6)-beta-D-mannosyl-1,4-N-acetyl-beta-D-glucosaminyl-R -> UDP + N-acetyl-beta-D-glucosaminyl-1,2-alpha-D-mannosyl-1,3-(N-acetyl-beta-D-glucosaminyl-1,2-alpha-D-mannosyl-1,6)-(N-acetyl-beta-D-galactosaminyl-1,4)-beta-D-mannosyl-1,4-N-acetyl-beta-D-glucosaminyl-R (0.1% activity compared to donor substrate UDP-N-acetyl-D-glucosamine) [Rattus norvegicus]; UDP-N-acetyl-D-glucosamine + (N-acetyl-beta-D-glucosaminyl-1,2-alpha-D-mannosyl-1,3)-(N-acetyl-beta-D-glucosaminyl-1,2-alpha-D-mannosyl-1,6)-beta-D-mannosyl-1,4-N-acetyl-beta-D-glucosaminyl-R => UDP + N-acetyl-beta-D-glucosaminyl-1,2-alpha-D-mannosyl-1,3-(N-acetyl-beta-D-glucosaminyl-1,2-alpha-D-mannosyl-1,6)-(N-acetyl-beta-D-glucosaminyl-1,4)-beta-D-mannosyl-1,4-N-acetyl-beta-D-glucosaminyl-R (product: incorporates a N-acetylglucosamine residue in beta-1,4-linkage to beta-linked mannosyl, i.e. bisecting N-acetylglucosamine) [Rattus norvegicus]; UDP-N-acetyl-D-glucosamine + (N-acetyl-beta-D-glucosaminyl-1,2-alpha-D-mannosyl-1,3)-(N-acetyl-beta-D-glucosaminyl-1,2-alpha-D-mannosyl-1,6)-beta-D-mannosyl-1,4-N-acetyl-beta-D-glucosaminyl-R => UDP + N-acetyl-beta-D-glucosaminyl-1,2-alpha-D-mannosyl-1,3-(N-acetyl-beta-D-glucosaminyl-1,2-alpha-D-mannosyl-1,6)-(N-acetyl-beta-D-glucosaminyl-1,4)-beta-D-mannosyl-1,4-N-acetyl-beta-D-glucosaminyl-R (substrate specificity; product: incorporates a N-acetylglucosamine residue in beta-1,4-linkage to beta-linked mannosyl, i.e. bisecting N-acetylglucosamine) [Gallus gallus, Homo sapiens, Rattus norvegicus]; UDP-N-acetyl-D-glucosamine + (N-acetyl-beta-D-glucosaminyl-1,2-alpha-D-mannosyl-1,3)-(N-acetyl-beta-D-glucosaminyl-1,2-alpha-D-mannosyl-1,6)-beta-D-mannosyl-1,4-N-acetyl-beta-D-glucosaminyl-R => UDP + N-acetyl-beta-D-glucosaminyl-1,2-alpha-D-mannosyl-1,3-(N-acetyl-beta-D-glucosaminyl-1,2-alpha-D-mannosyl-1,6)-(N-acetyl-beta-D-glucosaminyl-1,4)-beta-D-mannosyl-1,4-N-acetyl-beta-D-glucosaminyl-R (structural requirements, stereochemistry; product: incorporates a N-acetylglucosamine residue in beta-1,4-linkage to beta-linked mannosyl, i.e. bisecting N-acetylglucosamine) [Homo sapiens, Rattus norvegicus]; UDP-N-acetyl-D-glucosamine + (N-acetyl-beta-D-glucosaminyl-1,2-alpha-D-mannosyl-1,3)-(N-acetyl-beta-D-glucosaminyl-1,2-alpha-D-mannosyl-1,6)-beta-D-mannosyl-1,4-N-acetyl-beta-D-glucosaminyl-R => UDP + N-acetyl-beta-D-glucosaminyl-1,2-alpha-D-mannosyl-1,3-(N-acetyl-beta-D-glucosaminyl-1,2-alpha-D-mannosyl-1,6)-(N-acetyl-beta-D-glucosaminyl-1,4)-beta-D-mannosyl-1,4-N-acetyl-beta-D-glucosaminyl-R (beta1,2-GlcNAc linked to alpha1,3-Man is required for activity, beta1,2-GlcNAc linked to alpha1,6-Man is not required; product: incorporates a N-acetylglucosamine residue in beta-1,4-linkage to beta-linked mannosyl, i.e. bisecting N-acetylglucosamine) [Gallus gallus, Homo sapiens, Rattus norvegicus]; UDP-N-acetyl-D-glucosamine + (N-acetyl-beta-D-glucosaminyl-1,2-alpha-D-mannosyl-1,3)-(N-acetyl-beta-D-glucosaminyl-1,2-alpha-D-mannosyl-1,6)-beta-D-mannosyl-1,4-N-acetyl-beta-D-glucosaminyl-R => UDP + N-acetyl-beta-D-glucosaminyl-1,2-alpha-D-mannosyl-1,3-(N-acetyl-beta-D-glucosaminyl-1,2-alpha-D-mannosyl-1,6)-(N-acetyl-beta-D-glucosaminyl-1,4)-beta-D-mannosyl-1,4-N-acetyl-beta-D-glucosaminyl-R (any agalacto form of the bi-, tri- and tetraantennary sugar chains is capable of serving as ana cceptor substrate; product: incorporates a N-acetylglucosamine residue in beta-1,4-linkage to beta-linked mannosyl, i.e. bisecting N-acetylglucosamine) [Gallus gallus, Homo sapiens, Rattus norvegicus]
Substrates and products: UDP-N-acetyl-D-glucosamine + (N-acetyl-beta-D-glucosaminyl-1,2-alpha-D-mannosyl-1,3)-(N-acetyl-beta-D-glucosaminyl-1,2-alpha-D-mannosyl-1,6)-beta-D-mannosyl-1,4-N-acetyl-beta-D-glucosaminyl-R => UDP + N-acetyl-beta-D-glucosaminyl-1,2-alpha-D-mannosyl-1,3-(N-acetyl-beta-D-glucosaminyl-1,2-alpha-D-mannosyl-1,6)-(N-acetyl-beta-D-glucosaminyl-1,4)-beta-D-mannosyl-1,4-N-acetyl-beta-D-glucosaminyl-R (beta1,4-galactosylation of N-acetylglucosaminyl-1,2-alpha-mannosyl-1,3-beta-mannosyl moiety prevents transferase III action; product: incorporates a N-acetylglucosamine residue in beta-1,4-linkage to beta-linked mannosyl, i.e. bisecting N-acetylglucosamine) [Homo sapiens, Rattus norvegicus]; UDP-N-acetyl-D-glucosamine + (N-acetyl-beta-D-glucosaminyl-1,2-alpha-D-mannosyl-1,3)-(N-acetyl-beta-D-glucosaminyl-1,2-alpha-D-mannosyl-1,6)-beta-D-mannosyl-1,4-N-acetyl-beta-D-glucosaminyl-R => UDP + N-acetyl-beta-D-glucosaminyl-1,2-alpha-D-mannosyl-1,3-(N-acetyl-beta-D-glucosaminyl-1,2-alpha-D-mannosyl-1,6)-(N-acetyl-beta-D-glucosaminyl-1,4)-beta-D-mannosyl-1,4-N-acetyl-beta-D-glucosaminyl-R (R represents the remainder of the N-oligosaccharide core, (+/-)-fucose, favourite substrate; product: incorporates a N-acetylglucosamine residue in beta-1,4-linkage to beta-linked mannosyl, i.e. bisecting N-acetylglucosamine) [Homo sapiens, Rattus norvegicus]; UDP-N-acetyl-D-glucosamine + transferrin -> UDP + transferrin with bisecting N-acetyl-D-glucosamine [Rattus norvegicus]
Metals and ions: Mn2+ [Gallus gallus, Homo sapiens, Rattus norvegicus]
KM: 0.42 mM for UDP-N-acetyl-D-glucosamine (recombinant enzyme) [Rattus norvegicus]; 1 mM for UDP-D-glucose (recombinant enzyme) [Rattus norvegicus]; 3.6 mM for UDP-N-acetyl-D-galactosamine (recombinant enzyme) [Rattus norvegicus]
Localisation: Golgi apparatus [Homo sapiens]; Golgi apparatus (deglycosylated mutants are not localized in the Golgi apparatus) [Rattus norvegicus]; membrane [Gallus gallus, Homo sapiens, Rattus norvegicus]
Source tissue: brain [Homo sapiens, Rattus norvegicus]; kidney [Homo sapiens, Rattus norvegicus]; liver [Gallus gallus]; liver (very low amount) [Homo sapiens, Rattus norvegicus]; multiple promotors allow tissue-specific expression [Homo sapiens]; oviduct [Gallus gallus]
Post-translational modification: glycoprotein (3 N-glycosylation sites: Asn243, Asn261, Asn399, essential for activity, tunicamycin-treated enzyme, which is not glycosylated, shows no activity) [Rattus norvegicus]
Variants: N243Q [Rattus norvegicus]; N243Q/N261Q [Rattus norvegicus]; N243Q/N261Q/N399Q [Rattus norvegicus]; N243Q/N399Q [Rattus norvegicus]; N261Q [Rattus norvegicus]; N261Q/N399Q [Rattus norvegicus]; N399Q [Rattus norvegicus]
Molecular weight: amino acid and DNA sequence [Rattus norvegicus]; type II transmembrane protein [Rattus norvegicus]
Cloning: construction of transgenic mice, disruption of certain functions of apolipoprotein B leading to generation of a aftty liver [Rattus norvegicus]; expression in erythroleukemia cell line K562, leading to increased resistance to lysis by natural killer cells and enhanced spleen colonization ability [Homo sapiens]; expression of soluble His-tagged protein in Spodoptera frugiperda Sf 21 insect cells via baculovirus infection, secretion into the medium [Rattus norvegicus]; expression of wild-type and mutants in COS-1 cells [Rattus norvegicus]; overexpression in murine lung melanoma cell line B16-hm, leading to suppression of the formation of beta-1,6-tri- and tetraantennary N-linked oligosaccharides by inhibiting the responsible enzymes, e.g. N-acetylglucosamine transferase V, EC 2.4.1.155, decrease of the metastatic potential of B16-hm melanoma in vivo, changed phenotype [Homo sapiens]
Purification: primary structure [Rattus norvegicus]
Names used: beta1,4-N-acetylglucosaminyltransferase III [Gallus gallus, Homo sapiens, Rattus norvegicus]; GnT-III [Gallus gallus, Homo sapiens, Rattus norvegicus]

Ihara, H.; Ikeda, Y.; Koyota, S.; Endo, T.; Honke, K.; Taniguchi, N. A catalytically inactive beta1,4-N-acetylglucosaminyltransferase III (GnT-III) behaves as a dominant negative GnT-III inhibitor (2002), Eur. J. Biochem., 269, 193-201.
Organisms: Homo sapiens, Rattus norvegicus
Substrates and products: UDP-N-acetyl-D-glucosamine + (N-acetyl-beta-D-glucosaminyl-1,2-alpha-D-mannosyl-1,3)-(N-acetyl-beta-D-glucosaminyl-1,2-alpha-D-mannosyl-1,6)-beta-D-mannosyl-1,4-N-acetyl-beta-D-glucosaminyl-R -> UDP + N-acetyl-beta-D-glucosaminyl-1,2-alpha-D-mannosyl-1,3-(N-acetyl-beta-D-glucosaminyl-1,2-alpha-D-mannosyl-1,6)-(N-acetyl-beta-D-glucosaminyl-1,4)-beta-D-mannosyl-1,4-N-acetyl-beta-D-glucosaminyl-R (product: incorporates a N-acetylglucosamine residue in beta-1,4-linkage to beta-linked mannosyl, i.e. bisecting N-acetylglucosamine) [Homo sapiens]; UDP-N-acetyl-D-glucosamine + (N-acetyl-beta-D-glucosaminyl-1,2-alpha-D-mannosyl-1,3)-(N-acetyl-beta-D-glucosaminyl-1,2-alpha-D-mannosyl-1,6)-beta-D-mannosyl-1,4-N-acetyl-beta-D-glucosaminyl-R -> UDP + N-acetyl-beta-D-glucosaminyl-1,2-alpha-D-mannosyl-1,3-(N-acetyl-beta-D-glucosaminyl-1,2-alpha-D-mannosyl-1,6)-(N-acetyl-beta-D-glucosaminyl-1,4)-beta-D-mannosyl-1,4-N-acetyl-beta-D-glucosaminyl-R (absolute requirement for the conserved residues Asp321 and Asp323 as part of a D-X-D motif; product: incorporates a N-acetylglucosamine residue in beta-1,4-linkage to beta-linked mannosyl, i.e. bisecting N-acetylglucosamine) [Rattus norvegicus]
Metals and ions: Mn2+ [Homo sapiens]; Mn2+ (Asp321 and Asp323 are absolutely required for the coordination of Mn2+ during enzyme reaction) [Rattus norvegicus]
Activators (+): Triton X-100 [Homo sapiens, Rattus norvegicus]
Inhibitors (-): inactive rat mutant D323A enzyme (acts as an inhibitor of endogenous enzyme activity when expressed in human Huh6 cells) [Homo sapiens]
Specific activity: 0.000017 µmol/min/mg (wild-type and mutant D329A) [Rattus norvegicus]
Source tissue: HuH-6 cell (hepatoblastoma cell line) [Homo sapiens]
Post-translational modification: glycoprotein (3 N-glycosylation sites: Asn243, Asn261, Asn399, essential for activity, tunicamycin-treated enzyme, which is not glycosylated, shows no activity) [Rattus norvegicus]
Variants: D321A (site-directed mutagenesis, expression level in COS-1 cells similar to wild-type, but no remaining catalytic activity) [Rattus norvegicus]; D323A (site-directed mutagenesis, expression level in COS-1 cells similar to wild-type, but no remaining catalytic activity) [Rattus norvegicus]; D323A (expression of a catalytically inactive D232A mutant in human hepatoblastoma cell line Huh6, leading to suppression of the endogenous enzyme activity, but not to a significant decrease in the expression level of the endogenous enzyme) [Rattus norvegicus]; D329A (site-directed mutagenesis, unaltered compared to wild-type) [Rattus norvegicus]
pH optimum: 6.3 (assay at) [Homo sapiens, Rattus norvegicus]
Cloning: expression of a catalytically inactive D232A mutant in human hepatoblastoma cell line Huh6, leading to suppression of the endogenous enzyme activity, but not to a significant decrease in the expression level of the endogenous enzyme [Rattus norvegicus]; expression of wild-type and mutants in COS-1 cells [Rattus norvegicus]
Names used: beta1,4-N-acetylglucosaminyltransferase III [Homo sapiens, Rattus norvegicus]; GnT-III [Homo sapiens, Rattus norvegicus]

Takamatsu, S.; Inoue, N.; Katsumata, T.; Nakamura, K.; Fujibayashi, Y.; Takeuchi, M. The relationship between the branch-forming glycosyltransferases and cell surface sugar chain structures (2005), Biochemistry, 44, 6343-6349.
Organisms: Homo sapiens
Source tissue: BALL-1 cell; BeWo cell; Caco-2 cell; EoL-1 cell; HEL cell; HL-60 cell; HMCB cell; KU-812 cell; MOLT-4 cell
Names used: GlcNAcTase-III

Gu, J.; Zhao, Y.; Isaji, T.; Shibukawa, Y.; Ihara, H.; Takahashi, M.; Ikeda, Y.; Miyoshi, E.; Honke, K.; Taniguchi, N. beta1,4-N-Acetylglucosaminyltransferase III down-regulates neurite outgrowth induced by costimulation of epidermal growth factor and integrins through the Ras/ERK signaling pathway in PC12 cells (2004), Glycobiology, 14, 177-186.
Organisms: Rattus norvegicus
Protein: enzyme transfected to RC12 cells, a pheochromocytoma cell line
Application: synthesis (RC12 cells, apheochromocytoma cell line, transfected with enzyme gene, result in suppression of neurite outgrowth induced by costimulation of epidermal growth factor and integrins. Epidermal growth factor receptor-mediated ERK-activation is blocked in transfectants. Epidermal growth factor receptor of transfectants is modified by bisecting GlcNAc in its N-glycan structures)

Song, E.Y.; Kim, K.S.; Kim, K.A.; Kim, Y.D.; Kwon, D.H.; Byun, S.M.; Kim, H.J.; Chung, T.W.; Choe, Y.K.; Chung, T.W.; Kim, C.H. Determination of UDP-N-acetylglucosamine:beta-D-mannoside-1,4-N-acetylglucosaminyltransferase-III in patients sera with chronic hepatitis and liver cirrhosis using a monoclonal antibody (2003), Glycoconj. J., 19, 415-421.
Organisms: Homo sapiens
Protein: patients with chronic hepatitis and liver cirrhosis
KM: solid-phase enzyme-linked immunosorbent sandwich assay for enzyme activity
Source tissue: serum
Application: medicine (enzyme activity is elevated in serum of 60 out of 86 patients with liver cirrhosis, and of 86 out of 91 patients with chronic hepatitis)

Jin, X.L.; Liu, H.B.; Zhang, Y.; Wang, B.S.; Chen, H.L. Alteration in N -acetylglucosaminyltransferase activities and glycan structure in tissue and bile glycoproteins from extrahepatic bile duct carcinoma (2004), Glycoconj. J., 20, 399-406.
Organisms: Homo sapiens
Protein: patients with extrahepatic bile duct carcinoma or benign biliary duct diseases
Application: medicine (enzyme activity in extrahepatic bile duct carcinoma is increased 3fold compared to mean enzyme activity values, resulting in increased bisecting-GlcNAc on the glycans of glycoproteins in cancer tissues and a 201 kDa bile glycoprotein)

Takamatsu, S.; Katsumata, T.; Inoue, N.; Watanabe, T.; Fujibayashi, Y.; Takeuchi, M. Abnormal biantennary sugar chains are expressed in human chorionic gonadotropin produced in the choriocarcinoma cell line, JEG-3 (2004), Glycoconj. J., 20, 473-481.
Organisms: Homo sapiens
Source tissue: JEG-3 cell; three choriocarcinoma cell lines; placenta
Application: medicine (enzyme activity is elevated in three choriocarcinoma cell lines compared to normal placenta. Activity in JEG-3 cells is 27 times higher than normal)

Sasai, K.; Ikeda, Y.; Ihara, H.; Honke, K.; Taniguchi, N. Caveolin-1 regulates the functional localization of N-acetylglucosaminyltransferase III within the Golgi apparatus (2003), J. Biol. Chem., 278, 25295-25301.
Organisms: Homo sapiens
Protein: expression in human hepatoma cells
Localisation: Golgi apparatus (functional localization of enzyme is regulated by caveolin-1)
Application: synthesis (overexpression of enzyme in human hepatoma cells fails to reduce branch formation of N-glycans, coexpression of caveolin-1 leads to a dramatic decrease in the extent of branching with no enhancement of enzyme activity)

Chung, T.W.; Kim, K.S.; Kim, C.H. Reduction of the Gal-alpha1,3-Gal epitope of mouse endothelial cells by transfection with the N-acetylglucosaminyltransferase III gene (2003), Mol. Cells, 16, 368-376.
Organisms: Homo sapiens
Protein: expression in mouse aorta endothelial cells
Application: synthesis (transfection of mouse aorta endothelial cells with enzyme results in reduction of their susceptibility to complement-mediated cell lysis by normal human serum and suppresses the antigenicity of cells to human natural antibodies. Reactivity of glycoproteins of transfectants to normal human serum and GSIB4 lectin is reduced)

Ferrara, C.; Bruenker, P.; Suter, T.; Moser, S.; Puentener, U.; Umana, P. Modulation of therapeutic antibody effector functions by glycosylation engineering: influence of Golgi enzyme localization domain and co-expression of heterologous beta1,4-N-acetylglucosaminyltransferase III and Golgi alpha-mannosidase II (2006), Biotechnol. Bioeng., 93, 851-861.
Organisms: Rattus norvegicus
Application: medicine (apart from GnT-III overexpression, engineering of GnT-III localization is a versatile tool to modulate the biological activities of antibodies relevant for their therapeutic application)
Names used: beta1,4-N-acetylglucosaminyltransferase III; GnT-III

Shigeta, M.; Shibukawa, Y.; Ihara, H.; Miyoshi, E.; Taniguchi, N.; Gu, J. beta1,4-N-Acetylglucosaminyltransferase III potentiates beta1 integrin-mediated neuritogenesis induced by serum deprivation in Neuro2a cells (2006), Glycobiology, 16, 564-571.
Organisms: Rattus norvegicus
Natural substrates and products: beta1,4-N-acetylglucosaminyltransferase III potentiates beta1 integrin-mediated neuritogenesis induced by serum deprivation in Neuro2a cells
Names used: beta1,4-N-acetylglucosaminyltransferase III

Rouwendal, G.J.; Wuhrer, M.; Florack, D.E.; Koeleman, C.A.; Deelder, A.M.; Bakker, H.; Stoopen, G.M.; van Die, I.; Helsper, J.P.; Hokke, C.H.; Bosch, D. Efficient introduction of a bisecting GlcNAc residue in tobacco N-glycans by expression of the gene encoding human N-acetylglucosaminyltransferase III (2007), Glycobiology, 17, 334-344.
Organisms: Homo sapiens
Cloning: introduction of human N-acetylglucosaminyltransferase (GnT)-III gene into Nicotiana tabacum leads to highly efficient synthesis of bisected N-glycans; introduction of human N-acetylglucosaminyltransferase gene into tobacco plants leads to highly efficient synthesis of bisected N-glycans. The majority of N-glycans of an antibody produced in a plant expressing GnT-III is also bisected. This might improve the efficacy of therapeutic antibodies produced in this type of transgenic plant
Application: medicine (the majority of N-glycans of a recombinant antibody produced in Nicotiana tabacum expressing GnT-III is bisected and devoid of paucimannosidic structures. This might improve the efficacy of therapeutic antibodies produced in the transgenic plants); synthesis (introduction of human N-acetylglucosaminyltransferase gene into tobacco plants leads to highly efficient synthesis of bisected N-glycans. The majority of N-glycans of an antibody produced in a plant expressing GnT-III is also bisected. This might improve the efficacy of therapeutic antibodies produced in this type of transgenic plant)
Names used: (GnT)-III; N-acetylglucosaminyltransferase III

Iijima, J.; Zhao, Y.; Isaji, T.; Kameyama, A.; Nakaya, S.; Wang, X.; Ihara, H.; Cheng, X.; Nakagawa, T.; Miyoshi, E.; Kondo, A.; Narimatsu, H.; Taniguchi, N.; Gu, J. Cell-cell interaction-dependent regulation of N-acetylglucosaminyltransferase III and the bisected N-glycans in GE11 epithelial cells. Involvement of E-cadherin-mediated cell adhesion (2006), J. Biol. Chem., 281, 13038-13046.
Organisms: Mus musculus
Natural substrates and products: cell-cell interaction-dependent regulation of N-acetylglucosaminyltransferase III and the bisected N-glycans in GE11 epithelial cells
Source tissue: GE11 cell
Names used: N-acetylglucosaminyltransferase III

Zhao, Y.; Nakagawa, T.; Itoh, S.; Inamori, K.; Isaji, T.; Kariya, Y.; Kondo, A.; Miyoshi, E.; Miyazaki, K.; Kawasaki, N.; Taniguchi, N.; Gu, J. N-acetylglucosaminyltransferase III antagonizes the effect of N-acetylglucosaminyltransferase V on alpha3beta1 integrin-mediated cell migration (2006), J. Biol. Chem., 281, 32122-32130.
Organisms: Homo sapiens
Natural substrates and products: UDP-N-acetyl-D-glucosamine + beta-D-mannosyl-R -> UDP + 4-(N-acetyl-beta-D-glucosaminyl)-beta-D-mannosyl-R (GnT-III catalyzes the formation of a bisecting GlcNAc structure in N-glycans, resulting in the suppression of metastasis. The priority of GnT-III for the modification of the integrin alpha3 subunit may be an explanation for why GnT-III inhibits GnT-V-induced cell migration. TGnT-III and GnT-V can competitively modify the same target glycoprotein and furthermore positively or negatively regulate its biological functions)
Source tissue: CHP-134 cell
Names used: GnT-III; N-acetylglucosaminyltransferase III

Takahagi, Y.; Fujimura, T.; Miyagawa, S.; Nagashima, H.; Shigehisa, T.; Shirakura, R.; Murakami, H. Production of alpha 1,3-galactosyltransferase gene knockout pigs expressing both human decay-accelerating factor and N-acetylglucosaminyltransferase III (2005), Mol. Reprod. Dev., 71, 331-338.
Organisms: Homo sapiens
Cloning: heterozygous alpha 1,3-galactosyltransferase gene knockout pigs produced with transgenic pig fetal cells expressing both human decay-accelerating factor and N-acetylglucosaminyltransferase III

Li, W.; Takahashi, M.; Shibukawa, Y.; Yokoe, S.; Gu, J.; Miyoshi, E.; Honke, K.; Ikeda, Y.; Taniguchi, N. Introduction of bisecting GlcNAc in N-glycans of adenylyl cyclase III enhances its activity (2007), Glycobiology, 17, 655-662.
Organisms: Rattus norvegicus
Cloning: GnT-III stable expressing cell lines of Neuro-2a mouse neuroblastoma cells and B16 mouse melanoma cells are established. Overexpression of GnT-III up-regulates adenylyl cyclases activity in Neuro-2a mouse neuroblastoma cells and B16 mouse melanoma cells
Names used: beta1,4-N-acetylglucosaminyltransferase III; GnT-III

Chakraborty, A.K.; Pawelek, J. beta1,6-Branched oligosaccharides regulate melanin content and motility in macrophage-melanoma fusion hybrids (2007), Melanoma Res., 17, 9-16.
Organisms: Mus musculus
Source tissue: melanoma cell
Cloning: GnT-III transfection into highly pigmented, highly metastatic macrophage-melanoma fusion hybrids results in the suppression of both melanogenesis and motility. The effects of GnT-III appear to occur through inhibition of GnT-V action
Names used: beta1,4-N-acetylglucosaminyltransferase III

Frey, A.D.; Karg, S.R.; Kallio, P.T. Expression of rat beta(1,4)-N-acetylglucosaminyltransferase III in Nicotiana tabacum remodels the plant-specific N-glycosylation (2009), Plant Biotechnol. J., 7, 33-48.
Organisms: Rattus norvegicus
Cloning: rat GnTIII is expressed either with its native localization domain (GnTIII) or with the cytoplasmic tail, transmembrane domain and stem region (CTS) of Arabidopsis thaliana mannosidase II. N-Glycans of plants expressing rat GnTIII contain three major glycan structures of complex bisected, complex, or hybrid bisected type, accounting for 70%-85% of the total N-glycans. Expression of rat beta(1,4)-N-acetylglucosaminyltransferase III in Nicotiana tabacum remodels the plant-specific N-glycosylation
Names used: beta(1,4)-N-acetylglucosaminyltransferase III; GnTIII

Akama, R.; Sato, Y.; Kariya, Y.; Isaji, T.; Fukuda, T.; Lu, L.; Taniguchi, N.; Ozawa, M.; Gu, J. N-acetylglucosaminyltransferase III expression is regulated by cell-cell adhesion via the E-cadherin-catenin-actin complex (2008), Proteomics, 8, 3221-3228.
Organisms: Homo sapiens
Natural substrates and products: N-acetylglucosaminyltransferase III expression is regulated by cell-cell adhesion via the E-cadherin-catenin-actin complex
Source tissue: colonic cancer cell line (DLD-1/DELTAalpha cells lacking alpha-catenin expression)
Names used: GnT-III; N-acetylglucosaminyltransferase III

Gu, J.; Isaji, T.; Sato, Y.; Kariya, Y.; Fukuda, T. Importance of N-glycosylation on alpha5beta1 integrin for its biological functions (2009), Biol. Pharm. Bull., 32, 780-785.
Organisms: Homo sapiens
Substrates and products: UDP-D-glucose + N-acetyl-beta-D-glucosaminyl-1,2-alpha-D-mannosyl-1,3-(N-acetyl-beta-D-glucosaminyl-1,2-alpha-D-mannosyl-1,6)-beta-D-mannosyl-1,4-N-acetyl-beta-D-glucosaminyl-R -> UDP + N-acetyl-beta-D-glucosaminyl-1,2-alpha-D-mannosyl-1,3-(N-acetyl-beta-D-glucosaminyl-1,2-alpha-D-mannosyl-1,6)-(beta-D-glucosyl-1,4)-beta-D-mannosyl-1,4-N-acetyl-beta-D-glucosaminyl-R
Function: physiological function (overexpression of GnT-III downregulates alpha5beta1 integrin-mediated cell spreading and migration, and the phosphorylation of the focal adhesion kinase. Overexpression of GnT-III slows E-cadherin turnover, resulting in increased E-cadherin expression on the surface of B16 melanoma cells. GnT-III inhibits GnT-V-induced cell migration. Overexpression of GnT-III inhibits cancer metastasis by at least two mechanisms: an enhancement in cell-cell adhesion and a downregulation of cell-ECM adhesion)
Expression: down-regulated (in MDA-MB231 cells, an E-cadherin-deficient cell line, GnT-III expression is undetectable); up-regulated (E-cadherin-mediated cell-cell interaction upregulates GnT-III expression. Significant upregulation of GnT-III expression in epithelial cells that express basal levels of E-cadherin and GnT-III)
Cloning: highly metastatic melanoma B16 cells transfected with GnT-III and then injected into syngeneic mice via the tail vein
Names used: GnT-III; N-acetylglucosaminyltransferase III